An enzyme

Name of this enzyme: Deleted entry
EC 1.1.3.1
Class: Oxidoreductases > Acting on the CH-OH group of donors > With oxygen as acceptor

## Comment
* Deleted entry: glycolate oxidase. Now included with EC 1.1.3.15 (S)-2-hydroxy-acid oxidase

## History
* EC 1.1.3.1 created 1961, deleted 1984
